Endothelial barrier breakdown via the mast cell (MC)/kallikrein–kinin system (KKS) pathway fuels Trypanosoma cruzi infectivity: working hypothesis
Mast Cell Coupling to the Kallikrein–Kinin System Fuels Intracardiac Parasitism and Worsens Heart Pathology in Experimental Chagas Disease. Clarissa R. Nascimento, et al. Front Immunol. 2017;8:840. PMC5539176, F6

Endothelial barrier breakdown via the mast cell (MC)/kallikrein–kinin system (KKS) pathway fuels Trypanosoma cruzi infectivity: working hypothesis. (1) Tissue culture trypomastigotes liberated from ruptured pseudocysts initiate inflammation upon sensing by toll-like receptor 2 (TLR2)-expressing tissue macrophages. (2) Secreted CXC chemokines evoke a subtle plasma leakage following CXCR2-dependent activation of endothelium/neutrophils (, ); although not explored in this infection model, it has been reported that TNF-α () is critically involved in neutrophil-evoked plasma leakage. (3) The diffusion of plasma proteins, including native C5 and kininogens, leads to cruzipain-mediated release of kinins and C5a anaphylatoxin in the parasite-laden tissues (). (4) Results presented in the current work suggest that cardiac MCs activated by C5a and/or endothelin-1 (not shown in this part of the illustration) release histamine/polyphosphates (PolyP) (contact system activators) from their granules. (5) Activation of histamine H1 receptor (H1R) leads to the exposure of plasma-borne contact factors [factor XII (FXII), high molecular weight kininogen (HK) and plasma prekallikrein] to heparin/PolyP. Further downstream, the activated contact factor plasma kallikrein (PK) releases bradykinin (BK) from HK. (6) BK propagates the leakage response temporally and spatially via iterative cycles of endothelial [bradykinin B2 receptor (B2R)] activation (BK/B2R pathway), plasma leakage, MC degranulation, and contact system activation (MC/KKS pathway). (7) Acting jointly with endothelin-1 (ET-1), the released kinins fuel T. cruzi infectivity by signaling heart cells that naturally overexpress B2R () and ETAR/endothelin B receptor (ETBR) (). (8) After endocytic internalization, the flagellated trypomastigotes transform into amastigotes which undergo multiple cycles of binary division in the host cell cytoplasm before transforming into infective trypomastigotes.
